(R)-nicotinium(1+) (Homo sapiens): relations recorded in HumanCyc
These relations were computed from reaction records, so a cited paper may support only one of the underlying steps.

(R)-nicotinium(1+) is used to produce N-Methylnicotinium [PMID 2897456]; S-adenosyl-L-homocysteine zwitterion [PMID 2897456].
(R)-nicotinium(1+) reacts with S-adenosyl-L-methionine zwitterion [PMID 2897456].